vinylidene chloride
Homo sapiens, Comparative Toxicogenomics Database, MeSH C029297

Interactions in context:
- CYP2E1 protein results in increased metabolism of vinylidene chloride (PMID 10215634, 15319346)
- diallyl sulfone inhibits the reaction [CYP2E1 protein results in increased metabolism of vinylidene chloride] (PMID 10215634)
